mbd6 (ZFIN:ZDB-GENE-041027-3)
Organism: Danio rerio
Type: Gene Ontology causal activity model

Annotated activities:
- mbd6 acts causally upstream of or within definitive hemopoiesis [mutant phenotype: PMID 24240475]
- mbd6 acts causally upstream of or within hematopoietic progenitor cell differentiation [mutant phenotype: PMID 24240475]